Regulon: ModE regulon
Species: Pseudomonas mendocina ymp
Database: RegPrecise 3
Biological process: Molybdenum homeostasis
Effector: Molybdate
Regulator family: ModE
Regulator locus tag: Pmen_4091
Regulog: ModE - Pseudomonadaceae
Regulator type: Transcription factor
Regulation mode: repressor (activator)
Size: 3 genes in 1 operons
Method: comparative genomics reconstruction; positions are relative to the first gene's start codon

Regulated operons:
Operon modA-modB-modC
  Site: CGCTATATACAAGAAAACATAACG at -74 (score 6)
  modA (Pmen_4339): Molybdate ABC transporter, substrate-binding protein
  modB (Pmen_4340): Molybdate ABC transporter, permease protein
  modC (Pmen_4341): Molybdate ABC transporter, ATP-binding protein
